Left side:
- meso-2,6-diaminopimelate [meso-2,6-diaminopimelic acid dizwitterion]: CHEBI:57791; formula C7H14N2O4, charge 0; SMILES [NH3+][C@H](CCC[C@H]([NH3+])C(=O)[O-])C(=O)[O-]
- NADP(+) [NADP(3−)]: CHEBI:58349; formula C21H25N7O17P3, charge -3; SMILES NC(=O)c1ccc[n+]([C@@H]2O[C@H](COP(=O)([O-])OP(=O)([O-])OC[C@H]3O[C@@H](n4cnc5c(N)ncnc54)[C@H](OP(=O)([O-])[O-])[C@@H]3O)[C@@H](O)[C@H]2O)c1
Right side:
- (S)-2,3,4,5-tetrahydrodipicolinate [(S)-2,3,4,5-tetrahydrodipicolinate(2−)]: CHEBI:16845; formula C7H7NO4, charge -2; SMILES O=C([O-])C1=N[C@H](C(=O)[O-])CCC1
- NH4(+) [ammonium]: CHEBI:28938; formula H4N, charge 1; SMILES [NH4+]
- NADPH [NADPH(4−)]: CHEBI:57783; formula C21H26N7O17P3, charge -4; SMILES NC(=O)C1=CN([C@@H]2O[C@H](COP(=O)([O-])OP(=O)([O-])OC[C@H]3O[C@@H](n4cnc5c(N)ncnc54)[C@H](OP(=O)([O-])[O-])[C@@H]3O)[C@@H](O)[C@H]2O)C=CC1
- 2 x H(+) [hydron]: CHEBI:15378; formula H, charge 1; SMILES [H+]
Reaction SMILES (left to right): [NH3+][C@H](CCC[C@H]([NH3+])C(=O)[O-])C(=O)[O-].NC(=O)C1=CC=C[N+]([C@@H]2O[C@H](COP(=O)([O-])OP(=O)([O-])OC[C@H]3O[C@@H](N4C=NC5=C4N=CN=C5N)[C@H](OP(=O)([O-])[O-])[C@@H]3O)[C@@H](O)[C@H]2O)=C1>>O=C([O-])C1=N[C@H](C(=O)[O-])CCC1.[H][N+]([H])([H])[H].NC(=O)C1=CN([C@@H]2O[C@H](COP(=O)([O-])OP(=O)([O-])OC[C@H]3O[C@@H](N4C=NC5=C4N=CN=C5N)[C@H](OP(=O)([O-])[O-])[C@@H]3O)[C@@H](O)[C@H]2O)C=CC1.[H+].[H+]
Status: approved, chemically balanced.

These participants make up RHEA:32255: meso-2,6-diaminopimelate + NADP(+) = (S)-2,3,4,5-tetrahydrodipicolinate + NH4(+) + NADPH + 2 H(+)
Cross-references: MetaCyc RXN-14246
Specific form of: a secondary alkyl amine + NADP(+) + H2O = a ketone + NH4(+) + NADPH + H(+) (RHEA:74179)
